A KEGG ortholog group

## Pathways
- TGF-beta signaling pathway (map04350)

## Diseases
- Hemochromatosis (H00211)
- Microvascular complications of diabetes (H02559)

This ortholog is hereditary hemochromatosis protein.
KEGG ortholog K26535
Symbol: HFE

## Genes in model organisms
- Homo sapiens (human): HFE
- Mus musculus (house mouse): Hfe
- Rattus norvegicus (rat): Hfe

## Cross-references
- GO: 0030881 1990459

## References
- Feder JN et al. A novel MHC class I-like gene is mutated in patients with hereditary haemochromatosis. Nat Genet 13:399-408 (1996) PMID:8696333
